Regulated operon: gtaB
Organism: Bacillus subtilis 168
Source: DBTBS 4.1

Genes
Genes Synonyms Direction Genome position Function COG ID
gtaB
+ 3665629..3666507 COG1210M

Operon evidence: Genome analysis
Reference: Varon D, et al. (1993)

Promoters

Binding factor Regulation Location Absolute position Binding seq.(cis-element) Experimental evidence
SigA Promoter -40:+7 3665509..3665555 AAAGCTTGTTTAAAAATGGTTTATCCGATATCATAAAAATGTGTAAA Varon D, et al. (1993): PE
SigB Promoter -40:+3 3665544..3665586 AAAATGTGTAAAAACATATTGAAAAGGGTAAATAGAGAATAGT Varon D, et al. (1993): PE DB

Terminator

Terminator sequence Absolute position Position from stop codon Free energy [kcal/mol] Downstream of
AAATCTAAACAAAAAGGCTATTGGACATTCATCCAATAGCCTTTTTTTATTTCAACATCAAAGTCAA
               >>>>>>>>>>      <<<<<<<<<<
3666515..3666540
8..33
-17.2
gtaB
